OR5T1: pathway-derived functional interactions
Reactome functional interaction network. Organism: Homo sapiens.

- OR5T1 is acted on by [activation] REEP1.
- OR5T1 is functionally linked, without direction, to [same complex, shared input] RTP1, RTP2.